One subsystem of  (BioModels MODEL2408040001), a genome-scale metabolic model of an unnamed organism: 10 reactions and 10 genes.

- H2O + two linked disacharide pentapeptide and tripeptide murein units (uncrosslinked, middle of chain) → D-Alanine + two linked disacharide tetrapeptide and tripeptide murein units (uncrosslinked, middle of chain) in the cytoplasm. murein D,D-carboxypeptidase (murein5p3p) (EC 3.4.16.4), encoded by SCO3408 or SCO3811 or SCO4847 or SCO6131.
- 2 Undecaprenyl-diphospho-N-acetylmuramoyl-(N-acetylglucosamine)-L-ala-D-glu-meso-2,6-diaminopimeloyl-D-ala-D-ala → 2 H+ + 2 Undecaprenyl diphosphate + two linked disacharide pentapeptide murein units (uncrosslinked, middle of chain) in the cytoplasm. murein polymerizing transglycosylase, encoded by (SCO3847 or SCO5301) and (SCO2709 or SCO3894).
- two linked disacharide pentapeptide murein units (uncrosslinked, middle of chain) → D-Alanine + two disacharide linked murein units, pentapeptide crosslinked tetrapeptide (A2pm->D-ala) (middle of chain) in the cytoplasm. murein crosslinking transpeptidase 1A:(A2pm->D-ala), encoded by SCO3847 or SCO5301 or SCO2608 or SCO2090.
- H2O + two disacharide linked murein units, pentapeptide crosslinked tetrapeptide (A2pm->D-ala) (middle of chain) → D-Alanine + two disacharide linked murein units, tetrapeptide corsslinked tetrapeptide (A2pm->D-ala) (middle of chain) in the cytoplasm. murein D,D-carboxypeptidase (murein5px4p) (EC 3.4.16.4), encoded by SCO3408 or SCO3811 or SCO4847 or SCO6131.
- two linked disacharide pentapeptide murein units (uncrosslinked, middle of chain) → D-Alanyl-D-alanine + two disacharide linked murein units, pentapeptide corsslinked tripeptide (A2pm->A2pm) (middle of chain) in the cytoplasm. murein crosslinking transpeptidase 1B:(A2pm->A2pm), encoded by SCO3847 or SCO5301.
- H2O + two linked disacharide pentapeptide murein units (uncrosslinked, middle of chain) → D-Alanine + two linked disacharide pentapeptide and tetrapeptide murein units (uncrosslinked, middle of chain) in the cytoplasm. murein D,D-carboxypeptidase (murein5p5p) (EC 3.4.16.4), encoded by SCO3408 or SCO3811 or SCO4847 or SCO6131.
- H2O + two linked disacharide pentapeptide and tetrapeptide murein units (uncrosslinked, middle of chain) → D-Alanine + two linked disacharide tetrapeptide murein units (uncrosslinked, middle of chain) in the cytoplasm. murein D,D-carboxypeptidase (murein5p4p) (EC 3.4.16.4), encoded by SCO3408 or SCO3811 or SCO4847 or SCO6131.
- Undecaprenyl-diphospho-N-acetylmuramoyl-(N-acetylglucosamine)-L-ala-D-glu-meso-2,6-diaminopimeloyl-D-ala-D-ala + two linked disacharide pentapeptide murein units (uncrosslinked, middle of chain) → H+ + Undecaprenyl diphosphate + three linked disacharide pentapeptide murein units (uncrosslinked, middle of chain) in the cytoplasm. murein polymerizing transglycosylase 2 (three linked units), encoded by (SCO3847 or SCO5301) and (SCO2709 or SCO3894).
- three linked disacharide pentapeptide murein units (uncrosslinked, middle of chain) → 2 D-Alanine + three disacharide linked murein units (pentapeptide crosslinked tetrapeptide (A2pm->D-ala) tetrapeptide corsslinked tetrapeptide (A2pm->D-ala)) (middle of chain) in the cytoplasm. murein crosslinking transpeptidase 1A:(A2pm->D-ala), encoded by SCO3847 or SCO5301 or SCO2608 or SCO2090.
- H2O + three disacharide linked murein units (pentapeptide crosslinked tetrapeptide (A2pm->D-ala) tetrapeptide corsslinked tetrapeptide (A2pm->D-ala)) (middle of chain) → D-Alanine + three disacharide linked murein units (tetrapeptide crosslinked tetrapeptide (A2pm->D-ala) & tetrapeptide corsslinked tetrapeptide (A2pm->D-ala)) (middle of chain) in the cytoplasm. murein D,D-carboxypeptidase (murein5px4px4p) (EC 3.4.16.4), encoded by SCO3408 or SCO3811 or SCO4847 or SCO6131.

Genes: SCO3847, SCO5301, SCO2608, SCO2090, SCO3408, SCO3811, SCO4847, SCO6131, SCO2709, SCO3894

Subsystem: Murein Biosynthesis